L-isoleucine biosynthesis in Rhodopirellula baltica (strain DSM 10527 / NCIMB 13988 / SH1)

Class: Amino-acid biosynthesis

Sub-pathway: L-isoleucine from 2-oxobutanoate
Step 2 of 4: Ketol-acid reductoisomerase (NADP(+)), gene ilvC (RB9869), UniProt Q7UKY0, EC 1.1.1.86
  (2R)-2,3-dihydroxy-3-methylbutanoate + NADP(+) = (2S)-2-acetolactate + NADPH + H(+) [RHEA:22068]
  (2R,3R)-2,3-dihydroxy-3-methylpentanoate + NADP(+) = (S)-2-ethyl-2-hydroxy-3-oxobutanoate + NADPH + H(+) [RHEA:13493]
  Cofactors: Mg(2+)
  Function: Involved in the biosynthesis of branched-chain amino acids (BCAA). Catalyzes an alkyl-migration followed by a ketol-acid reduction of (S)-2-acetolactate (S2AL) to yield (R)-2,3-dihydroxy-isovalerate. In the isomerase reaction, S2AL is rearranged via a Mg-dependent methyl migration to produce 3-hydroxy-3-methyl-2-ketobutyrate (HMKB). In the reductase reaction, this 2-ketoacid undergoes a metal-dependent reduction by NADPH to yield (R)-2,3-dihydroxy-isovalerate.
  Evidence for the pathway: by sequence model
Step 3 of 4: Dihydroxy-acid dehydratase, gene ilvD (RB12087), UniProt Q7UJ69, EC 4.2.1.9
  (2R)-2,3-dihydroxy-3-methylbutanoate => 3-methyl-2-oxobutanoate + H2O [RHEA:24809]
  (2R,3R)-2,3-dihydroxy-3-methylpentanoate => (S)-3-methyl-2-oxopentanoate + H2O [RHEA:27694]
  Cofactors: [2Fe-2S] cluster, Mg(2+)
  Evidence for the pathway: by sequence model
